Reaction: 1,2-Diacyl-sn-glycerol(22:6(4Z,7Z,10Z,13Z,16Z,19Z)/16:0) + phosphate = 1-4,7,10,13,16,19-docosahexaenoyl-2-hexadecanoyl-sn-glycerol-3-phosphate + H2O
Not balanced or not checked.

The same reaction in each source database:
- BiGG: Phosphate + 1,2-Diacyl-sn-glycerol(22:6(4Z,7Z,10Z,13Z,16Z,19Z)/16:0) = H2O H2O + 1-4,7,10,13,16,19-docosahexaenoyl-2-hexadecanoyl-sn-glycerol-3-phosphate

Names: Phosphatidate phosphatase (22:6(4Z,7Z,10Z,13Z,16Z,19Z)/16:0)

Source identifiers: BiGG PAPA_DHA_PALM_c
MetaNetX MNXR160236
